Operon: yhiJ
Species: Escherichia coli K-12 MG1655
Database: RegulonDB 14.5
Location: 3630968-3632590, reverse strand
Promoter sequences: the transcription start is the capital letter

Genes in order:
1. yhiJ (b3488): DUF4049 domain-containing protein YhiJ

Transcription units:
- yhiJ; repressed by Nac. Weak evidence.
